solasodine + UDP-alpha-D-glucose = solasodine 3-beta-D-glucoside + UDP + H(+)
Rhea reaction RHEA:61844

Left side:
- solasodine [solasodine(1+)]: CHEBI:145043; formula C27H44NO2, charge 1; SMILES C[C@@H]1CC[C@@]2([NH2+]C1)O[C@H]1C[C@H]3[C@@H]4CC=C5C[C@@H](O)CC[C@]5(C)[C@H]4CC[C@]3(C)[C@H]1[C@@H]2C
- UDP-alpha-D-glucose [UDP-α-D-glucose(2−)]: CHEBI:58885; formula C15H22N2O17P2, charge -2; SMILES O=c1ccn([C@@H]2O[C@H](COP(=O)([O-])OP(=O)([O-])O[C@H]3O[C@H](CO)[C@@H](O)[C@H](O)[C@H]3O)[C@@H](O)[C@H]2O)c(=O)[nH]1
Right side:
- solasodine 3-beta-D-glucoside [solasodine 3-β-D-glucoside(1+)]: CHEBI:145042; formula C33H54NO7, charge 1; SMILES C[C@@H]1CC[C@@]2([NH2+]C1)O[C@H]1C[C@H]3[C@@H]4CC=C5C[C@@H](O[C@@H]6O[C@H](CO)[C@@H](O)[C@H](O)[C@H]6O)CC[C@]5(C)[C@H]4CC[C@]3(C)[C@H]1[C@@H]2C
- UDP [UDP(3−)]: CHEBI:58223; formula C9H11N2O12P2, charge -3; SMILES O=c1ccn([C@@H]2O[C@H](COP(=O)([O-])OP(=O)([O-])[O-])[C@@H](O)[C@H]2O)c(=O)[nH]1
- H(+) [hydron]: CHEBI:15378; formula H, charge 1; SMILES [H+]
Reaction SMILES (left to right): [H][C@@]12CC=C3C[C@@H](O)CC[C@]3(C)[C@@]1([H])CC[C@@]1(C)[C@@]2([H])C[C@]2([H])O[C@]3(CC[C@@H](C)C[NH2+]3)[C@@H](C)[C@]12[H].O=C1C=CN([C@@H]2O[C@H](COP(=O)([O-])OP(=O)([O-])O[C@H]3O[C@H](CO)[C@@H](O)[C@H](O)[C@H]3O)[C@@H](O)[C@H]2O)C(=O)N1>>[H][C@@]12CC=C3C[C@@H](O[C@@H]4O[C@H](CO)[C@@H](O)[C@H](O)[C@H]4O)CC[C@]3(C)[C@@]1([H])CC[C@@]1(C)[C@@]2([H])C[C@]2([H])O[C@]3(CC[C@@H](C)C[NH2+]3)[C@@H](C)[C@]12[H].O=C1C=CN([C@@H]2O[C@H](COP(=O)([O-])OP(=O)([O-])[O-])[C@@H](O)[C@H]2O)C(=O)N1.[H+]
Status: approved, chemically balanced.
Gene Ontology function: GO:0016906 sterol 3-beta-glucosyltransferase activity
Cross-references: MetaCyc RXN-12123
Comment: Published in: Stapleton A., Allen P.V., Friedman M. and Belknap W.R. Purification and characterization of solanidine glucosyltransferase from the potato (Solanum tuberosum). J. Agric. Food Chem. 39 (1991) 1187-1193. DOI:10.1021/jf00006a040
Specific form of: a sterol + UDP-alpha-D-glucose = a sterol 3-beta-D-glucoside + UDP + H(+) (RHEA:22724)

Enzymes curated in Swiss-Prot (2 proteins, 2 organisms):
- Solanum aculeatissimum (Dutch eggplant) (Solanum khasianum): GT4A, Nuatigenin 3-beta-glucosyltransferase (Q5H861; physiological direction left-to-right; experimental; PMID:15821879)
- Solanum tuberosum (Potato): SGT1, Solanidine UDP-glucose glucosyltransferase 1 (P93789; physiological direction left-to-right; experimental; PMID:9076990)

Literature: PMID:17324374, PMID:9076990, PMID:17293176
